# Acetyl-CoA acetyltransferase, cytosolic (gene ACAT2, UniProt Q9BWD1, HMDBP00013, locus 6q25.3); also called Acetyl-CoA transferase-like protein, Cytosolic acetoacetyl-CoA thiolase

Organism: Homo sapiens
Type: enzyme
EC: 2.3.1.9
Location: Cytoplasm
General function: Involved in transferase activity, transferring acyl groups other than amino-acyl groups
Domains: Thiolase_C (PF02803), Thiolase_N (PF00108)

## Reactions
reaction R00238 (experimental data)
reaction R01177 (experimental data)

## Pathways
Alendronate Action Pathway (SMP00095); Atorvastatin Action Pathway (SMP00131); Butanoate metabolism (map00650); Cerivastatin Action Pathway (SMP00111); CHILD Syndrome (SMP00387); Cholesteryl ester storage disease (SMP00508); Chondrodysplasia Punctata II, X Linked Dominant (CDPX2) (SMP00388); Desmosterolosis (SMP00386); Fat digestion and absorption (map04975); fatty acid metabolism; Fluvastatin Action Pathway (SMP00119); Glyoxylate and dicarboxylate metabolism (map00630); Hyper-IgD syndrome (SMP00509); Hypercholesterolemia (SMP00209); Ibandronate Action Pathway (SMP00079); Lovastatin Action Pathway (SMP00099); Lysine degradation (map00310); Lysosomal Acid Lipase Deficiency (Wolman Disease) (SMP00319); Mevalonic aciduria (SMP00510); Pamidronate Action Pathway (SMP00117); Pravastatin Action Pathway (SMP00089); Propanoate metabolism (map00640); Pyruvate metabolism (map00620); Risedronate Action Pathway (SMP00112); Rosuvastatin Action Pathway (SMP00092); Simvastatin Action Pathway (SMP00082); Smith-Lemli-Opitz Syndrome (SLOS) (SMP00389); Steroid Biosynthesis (SMP00023); Synthesis and degradation of ketone bodies (map00072); Terpenoid backbone biosynthesis (map00900); Tryptophan metabolism (map00380); Valine, leucine and isoleucine degradation (map00280); Wolman disease (SMP00511); Zoledronate Action Pathway (SMP00107)

## Associated metabolites
Acetyl-CoA; Coenzyme A; Acetoacetyl-CoA; 3-Oxohexanoyl-CoA; Butyryl-CoA

## Gene Ontology
Biological process: lipid metabolic process
Cellular component: mitochondrion; nucleolus
Function: catalytic activity; transferase activity; transferase activity, transferring acyl groups; transferase activity, transferring acyl groups other than amino-acyl groups
Molecular function: acetyl-CoA C-acetyltransferase activity
Process: metabolic process

## References
PMID 14574404, PMID 15489334, PMID 19608861, PMID 19413330, PMID 7911016, PMID 15733928